Type: synthetic organic

Targets:
- RAR-related orphan receptor-γ [RORC] (agonist, inverse agonist; pIC50 7.8; human)
- RAR-related orphan receptor-γ [RORC] (agonist, inverse agonist; pIC50 8.4; human; PMID 30130103)

Ligand: RORC2 inverse agonist 66 [PMID: 30130103]